MNXR160322: Omega-6 desaturase (18:2(9Z,12Z)/18:1(9Z)) (PC sn-1)

Reaction: Phosphatidylcholine(18:1(9Z)/18:1(9Z)) + 2 NADH + 2 Ferricytochrome b5 + O2 = Phosphatidylcholine(18:2(9Z,12Z)/18:1(9Z)) + 2 Ferrocytochrome b5 + 2 NAD(+) + 2 H2O
Not balanced or not checked.
Compounds:
- Phosphatidylcholine(18:1(9Z)/18:1(9Z)) (MNXM1093776; biggM:pc181_9)
- NADH (MNXM10; chebi:57945), C21H27N7O14P2, charge -2, SMILES NC(=O)C1=CN([C@@H]2O[C@H](COP(=O)([O-])OP(=O)([O-])OC[C@H]3O[C@@H](N4C=NC5=C4N=CN=C5N)[C@H](O)[C@@H]3O)[C@@H](O)[C@H]2O)C=CC1
- Ferricytochrome b5 (MNXM726596; biggM:ficytb5)
- O2 (MNXM735438; chebi:15379), O2, charge 0, SMILES O=O
- Phosphatidylcholine(18:2(9Z,12Z)/18:1(9Z)) (MNXM1093782; biggM:pc182n61819Z)
- Ferrocytochrome b5 (MNXM726614; biggM:focytb5)
- NAD(+) (MNXM8; chebi:57540), C21H26N7O14P2, charge -1, SMILES NC(=O)C1=CC=C[N+]([C@@H]2O[C@H](COP(=O)([O-])OP(=O)([O-])OC[C@H]3O[C@@H](N4C=NC5=C4N=CN=C5N)[C@H](O)[C@@H]3O)[C@@H](O)[C@H]2O)=C1
- H2O (WATER; mnx:WATER), H2O, charge 0, SMILES [H]O[H]

The same reaction in each source database:
- BiGG PCD12DS_LNA_OLE_sn1_c (Omega-6 desaturase (18:2(9Z,12Z)/18:1(9Z)) (PC sn-1)): 2 H2O H2O + 2 Nicotinamide adenine dinucleotide + 2 Ferrocytochrome b5 + Phosphatidylcholine(18:2(9Z,12Z)/18:1(9Z)) = 2 Nicotinamide adenine dinucleotide - reduced + O2 O2 + 2 Ferricytochrome b5 + Phosphatidylcholine(18:1(9Z)/18:1(9Z))
